RHEA:59116: [protein]-dithiol + O2 = [protein]-disulfide + H2O2

Left side:
- [protein]-dithiol: GENERIC:10594; reactive part L-cysteine residue (CHEBI:29950, position C1); reactive part L-cysteine residue (CHEBI:29950, position C2)
- O2 [dioxygen]: CHEBI:15379; formula O2, charge 0; SMILES O=O
Right side:
- [protein]-disulfide: GENERIC:10593; reactive part L-cystine residue (CHEBI:50058)
- H2O2 [hydrogen peroxide]: CHEBI:16240; formula H2O2, charge 0; SMILES OO
Reaction SMILES (left to right): *N[C@@H](CS)C(*)=O.*N[C@@H](CS)C(*)=O.O=O>>*N[C@@H](CSSC[C@H](N*)C(*)=O)C(*)=O.[H]OO[H]
Status: approved, chemically balanced.
Gene Ontology function: GO:0016971 flavin-dependent sulfhydryl oxidase activity
Specific form of: 2 R'C(R)SH + O2 = R'C(R)S-S(R)CR' + H2O2 (RHEA:17357)

Enzymes curated in Swiss-Prot (27 proteins, 16 organisms):
- Homo sapiens (Human): GFER, FAD-linked sulfhydryl oxidase ALR (P55789; physiological direction left-to-right; experimental; PMID:20593814, PMID:22224850); ERO1B, ERO1-like protein beta (Q86YB8; physiological direction left-to-right; experimental; PMID:11707400, PMID:21091435); ERO1A, ERO1-like protein alpha (Q96HE7; physiological direction left-to-right; experimental; PMID:11707400, PMID:29858230)
- Mus musculus (Mouse): Gfer, FAD-linked sulfhydryl oxidase ALR (P56213; physiological direction left-to-right; by similarity); Ero1a, ERO1-like protein alpha (Q8R180; physiological direction left-to-right; experimental; PMID:20308425); Ero1b, ERO1-like protein beta (Q8R2E9; physiological direction left-to-right; by similarity)
- Saccharomyces cerevisiae (strain ATCC 204508 / S288c) (Baker's yeast): ERV1, Mitochondrial FAD-linked sulfhydryl oxidase ERV1 (P27882; physiological direction left-to-right; experimental; PMID:12654008); ERO1, Endoplasmic oxidoreductin-1 (Q03103; physiological direction left-to-right; experimental; PMID:10982384, PMID:17448992); ERV2, FAD-linked sulfhydryl oxidase ERV2 (Q12284; physiological direction left-to-right; experimental; PMID:11313344)
- Arabidopsis thaliana (Mouse-ear cress): AERO2, Endoplasmic reticulum oxidoreductin-2 (Q7X9I4; physiological direction left-to-right; by similarity); AERO1, Endoplasmic reticulum oxidoreductin-1 (Q9C7S7; physiological direction left-to-right; by similarity)
- Bos taurus (Bovine): ERO1A, ERO1-like protein alpha (A5PJN2; physiological direction left-to-right; by similarity)
- Caenorhabditis elegans: ero-1, Endoplasmic reticulum oxidoreductin-1 (Q7YTU4; physiological direction left-to-right; by similarity)
- Danio rerio (Zebrafish) (Brachydanio rerio): ero1a, ERO1-like protein alpha (Q7T3D1; physiological direction left-to-right; by similarity)
- Drosophila melanogaster (Fruit fly): Ero1L, Ero1-like protein (Q9V3A6; physiological direction left-to-right; by similarity)
- Eremothecium gossypii (strain ATCC 10895 / CBS 109.51 / FGSC 9923 / NRRL Y-1056) (Yeast) (Ashbya gossypii): ERO1, Endoplasmic reticulum oxidoreductin-1 (Q75BB5; physiological direction left-to-right; by similarity)
- Kluyveromyces lactis (strain ATCC 8585 / CBS 2359 / DSM 70799 / NBRC 1267 / NRRL Y-1140 / WM37) (Yeast) (Candida sphaerica): ERO1, Endoplasmic reticulum oxidoreductin-1 (Q8NIP5; physiological direction left-to-right; by similarity)
- Neurospora crassa (strain ATCC 24698 / 74-OR23-1A / CBS 708.71 / DSM 1257 / FGSC 987): ero-1, Endoplasmic reticulum oxidoreductin-1 (Q7SEY9; physiological direction left-to-right; by similarity)
- Rattus norvegicus (Rat): Gfer, FAD-linked sulfhydryl oxidase ALR (Q63042; physiological direction left-to-right; by similarity); Ero1a, ERO1-like protein alpha (Q8R4A1; physiological direction left-to-right; by similarity)
- Schizosaccharomyces pombe (strain 972 / ATCC 24843) (Fission yeast): erv1, Mitochondrial FAD-linked sulfhydryl oxidase erv1 (O14144; physiological direction left-to-right; by similarity); ero11, ERO1-like protein 1 (O74401; physiological direction left-to-right; by similarity); ero12, ERO1-like protein 2 (Q9Y7P1; physiological direction left-to-right; by similarity); erv2, FAD-linked sulfhydryl oxidase erv2 (Q9Y806; physiological direction left-to-right; by similarity)
- Sus scrofa (Pig): ERO1A, ERO1-like protein alpha (B6CVD7; physiological direction left-to-right; by similarity)
- Xenopus laevis (African clawed frog): ero1a, ERO1-like protein alpha (Q6DD71; physiological direction left-to-right; by similarity)
- Xenopus tropicalis (Western clawed frog) (Silurana tropicalis): ero1a, ERO1-like protein alpha (B1H1F9; physiological direction left-to-right; by similarity)

Literature: PMID:18393449
